TIMP1 (Homo sapiens): relations recorded in Comparative Toxicogenomics Database
This database curates links between chemicals and genes. Its gene-to-gene pairs are inferred by rule, often only because both genes are linked to the same chemical, so the cited papers may not show a direct effect.

TIMP1 controls expression of MMP9 [PMID 19501039].
TIMP1 has its expression controlled by AGT; ALB; CCN2 [PMID 26129822]; CD82; EGF [PMID 24758408]; ESR1 [PMID 36142876]; FN1; ICAM1 [PMID 22198381]; INS [PMID 28628672]; OSM [PMID 16467367]; PDE4D [PMID 37020384]; PPARG [PMID 28416457]; TGFB1 [PMID 28689299, 35366062]; TNF [PMID 36142876].
TIMP1 has its state changed by ABCC2 [PMID 29681089, 29716632, 31743964]; AGL [PMID 24700805, 24802182]; AGTR1 [PMID 26599707, 29716632, 31743964]; AHR [PMID 8738555, 24802182]; APP [PMID 29716632, 31743964, 33971107]; BICD1 [PMID 29716632, 31743964, 31846791]; CAT [PMID 29716632, 30477822, 31743964]; CDH13 [PMID 29716632, 30476760, 31743964]; CYP1A1 [PMID 29627601, 29681089, 29716632, 31743964]; CYP1A2 [PMID 29681089, 29716632, 31743964]; CYP2B6 [PMID 29681089, 29716632, 31743964]; CYP2C19 [PMID 29681089, 29716632, 31743964]; CYP2D6 [PMID 29681089, 29716632, 31743964]; DEK [PMID 24802182, 28558019]; ESR1 [PMID 24802182, 31520823]; FAM66C [PMID 24802182, 34418280]; FGF21 [PMID 15902306, 24802182]; FLOT1 [PMID 22669515, 25895662]; FLOT2 [PMID 22669515, 25895662]; G3BP1 [PMID 24802182, 35945655]; GEMIN4 [PMID 29716632, 31743964]; GRB14 [PMID 27281273, 29716632, 31743964]; GSTP1 [PMID 22228263, 24117884, 29716632, 30477822, 31743964]; HNF1B [PMID 24802182, 32623698]; IGF1 [PMID 24802182, 29330302].
TIMP1 has its state changed by IL1F10 [PMID 29716632, 31743964, 31846791]; IL1RN [PMID 29716632, 31743964, 31846791]; IL6 [PMID 25133672, 26911440, 29716632, 31743964]; INS [PMID 3511099, 7956951, 8725009, 8895337, 9589670, 11162573 and 20 more]; KCND2 [PMID 24802182, 34418280]; KCNQ1 [PMID 27281273, 29716632, 31743964]; LPL [PMID 20628023, 24802182]; MIR149 [PMID 29716632, 31743964, 34331613]; MIR23B [PMID 24802182, 34418280]; NAT2 [PMID 24802182, 29681089, 29716632, 31743964]; NR0B2 [PMID 22062806, 24802182]; NR1I2 [PMID 24204015, 24802182, 26616219]; NUPR1 [PMID 16822955, 24802182]; PKM [PMID 22574221, 24802182]; PON2 [PMID 16185677, 24802182]; PPARA [PMID 20404010, 24802182]; PPARG [PMID 24802182, 32623698]; PRKAA2 [PMID 29716632, 29753072, 31743964]; PSEN1 [PMID 29716632, 31743964, 33971107]; PTPRD [PMID 27281273, 29716632, 31743964]; RBP4 [PMID 24802182, 31228551]; RETN [PMID 14671216, 24802182]; RNASEL [PMID 24651439, 24802182]; SGK2 [PMID 24204015, 24802182]; SLC2A1 [PMID 21265952, 23615963, 24802182].
TIMP1 has its state changed by SLC5A1 [PMID 23927891, 24802182]; SLCO1B1 [PMID 29681089, 29716632, 31743964]; SLCO1B3 [PMID 29681089, 29716632, 31743964]; SOD2 [PMID 29716632, 30477822, 31743964]; TAB2 [PMID 29716632, 31743964]; TNF [PMID 7956951, 20943792, 24802182]; TRPV1 [PMID 26599707, 29716632, 31743964]; UBE2E2 [PMID 27281273, 29716632, 31743964]; VPS26A [PMID 27281273, 29716632, 31743964]; XPC [PMID 26655675, 29716632, 31743964]; YWHAZ [PMID 24802182, 35945655].
TIMP1 is affected by (-)-demecolcine [PMID 23649840]; 1,1,1-Trichloro-2-(o-chlorophenyl)-2-(p-chlorophenyl)ethane [PMID 26225806]; 17beta-estradiol [PMID 16202921, 19484750, 20106945, 20226447, 21632981, 24758408 and 1 more]; 2,2,2-trichloroethanol [PMID 21741468]; 2,3-dimethoxynaphthalene-1,4-dione [PMID 17547211]; 2-(2-amino-3-methoxyphenyl)chromen-4-one [PMID 10866818, 18159069]; 3,3',4,4',5-pentachlorobiphenyl [PMID 28163111, 35618242]; 3,3'-diindolylmethane [PMID 25794856]; 3,4-dichloroaniline [PMID 24172598]; 3-isobutyl-1-methyl-7H-xanthine [PMID 28628672]; 3-methylcholanthrene [PMID 22579512]; 4-hydroxynon-2-enal [PMID 14672615]; 5-azacytidine [PMID 20823114]; AICA ribonucleotide [PMID 27688165]; AM-251 [PMID 18159069]; Arecaidine [PMID 16311067]; Arg-Gly-Asp [PMID 15547672]; Arsenic Trioxide [PMID 15962302, 16624393]; Benzo[k]fluoranthene [PMID 22579512]; Delta(9)-tetrahydrocannabinol [PMID 16330497, 18159069, 22198381, 37567336]; GW 9662 [PMID 28416457]; Glucose [PMID 24802182]; Indeno[1,2,3-cd]pyrene [PMID 22579512]; L-ascorbic acid [PMID 12510807, 27381660, 29992683]; LY294002 [PMID 19561517].
TIMP1 is affected by Lactic Acid [PMID 30851411]; Meclizine [PMID 12388792]; Methanandamide [PMID 16330497, 18159069, 22198381]; Methazolamide [PMID 12388792]; N-acetyl-1,4-benzoquinone imine [PMID 28286204]; N-nitrosodiethylamine [PMID 18665156, 21527772]; N-nitrosodimethylamine [PMID 14600272, 15067225, 15339415, 15504291, 15571005, 15723089 and 9 more]; NS-398 [PMID 16330497]; Nicotine [PMID 18986645]; PHOSPHOCHOLINE [PMID 15878362]; Resveratrol [PMID 25128170]; SB 203580 [PMID 18159069, 27060453]; Selenium [PMID 17390030, 21144892]; T-2 toxin [PMID 21144892]; U0126 [PMID 19561517, 20075392]; Vanadium [PMID 19000753]; Verapamil [PMID 12388792]; Vincristine [PMID 20624997, 23649840]; Vitamin E [PMID 19244175]; acetylsalicylic acid [PMID 18971601, 19462226]; aflatoxin B1 [PMID 14600272, 15890375, 20106945, 21632981, 21641981, 27153756 and 2 more]; all-trans-retinoic acid [PMID 15498508, 16467367, 33167477]; ampicillin [PMID 21632981]; anandamide [PMID 16330497]; anethole [PMID 21212515].
TIMP1 is affected by anthra[1,9-cd]pyrazol-6(2H)-one [PMID 27060453]; arecoline [PMID 16311067]; artesunate [PMID 30551460]; azathioprine [PMID 22623647]; beclomethasone [PMID 10452757]; benomyl [PMID 25530041]; benzene [PMID 31154059]; benzo[a]pyrene [PMID 20106945, 21632981, 21871943, 22228805, 22316170, 22579512 and 5 more]; bis(2-chloroethyl) sulfide [PMID 18988085, 33491125]; bis(2-ethylhexyl) phthalate [PMID 31163220]; bisdemethoxycurcumin [PMID 35735092]; bisphenol A [PMID 25181051, 28628672, 30303745, 30816183, 30903817, 31230753 and 2 more]; cadmium atom [PMID 31154059, 33559965]; cadmium dichloride [PMID 26472689]; cannabidiol [PMID 22198381, 36519830, 37567336]; capsaicin [PMID 21310942]; capsazepine [PMID 18159069]; carbendazim [PMID 25530041]; carvone [PMID 37059214]; chloropicrin [PMID 26352163]; chloroquine [PMID 30551460]; chromium atom [PMID 15878362, 16581223]; chrysene [PMID 22579512]; cisplatin [PMID 18289764, 20705681, 21151649, 23287709]; cobalt atom [PMID 15878362].
TIMP1 is affected by copper(II) sulfate [PMID 19549813]; crocidolite asbestos [PMID 28056339]; curcumin [PMID 17996675]; cyclosporin A [PMID 10914799, 20106945, 21632981, 21865292, 23558518, 25562108]; cylindrospermopsin [PMID 23726867]; cytarabine [PMID 21198554]; deguelin [PMID 25322282]; dexamethasone [PMID 28628672]; diallyl disulfide [PMID 20600798]; diallyl trisulfide [PMID 24084732]; dibenz[a,h]anthracene [PMID 22579512]; diisononyl phthalate [PMID 31154059]; dimethyl sulfoxide [PMID 35366062]; diuron [PMID 24172598]; doxorubicin [PMID 29803840]; erastin [PMID 35234341]; fenhexamid [PMID 25461557]; fexofenadine [PMID 15663564]; flurbiprofen [PMID 19501039]; formaldehyde [PMID 23649840]; fucoidan [PMID 16364234]; gadodiamide [PMID 19561517, 20938346]; genistein [PMID 15754008, 15878362]; herbimycin [PMID 15878362]; hexadecanoic acid [PMID 26187275, 30547786].
TIMP1 is affected by immunosuppressive agent [PMID 19652986]; indometacin [PMID 11719597, 17000239, 28628672]; isoprenaline [PMID 24286936]; isoquercitrin [PMID 18715546]; ivermectin [PMID 32959892]; juglone [PMID 29992683]; lamivudine [PMID 15309715]; lipopolysaccharide [PMID 19133137, 31935363]; megestrol [PMID 12388792]; methylarsonous acid [PMID 24625837]; methylmercury chloride [PMID 28001369, 31378766]; methylparaben [PMID 28382686]; mono(2-ethylhexyl) phthalate [PMID 28416457]; naphthalene [PMID 18978301, 22579512]; nickel atom [PMID 21401309, 24768652, 25583101]; nickel sulfate [PMID 11114790, 16100012, 16780908]; obeticholic acid [PMID 27939613]; oleic acid [PMID 26187275, 30547786, 32918399]; p-cresol sulfate [PMID 23325087]; paclitaxel [PMID 20705681]; paracetamol [PMID 22230336, 28286204]; paraquat [PMID 23603004, 25945502, 26129822, 36108500]; phenanthrene [PMID 22579512]; phenytoin [PMID 10914799, 14741686, 15948689]; phorbol 13-acetate 12-myristate [PMID 11414687, 18155510, 20599481].
TIMP1 is affected by progesterone [PMID 20226447]; prostaglandin E2 [PMID 16330497]; prostaglandin F2alpha [PMID 11719597]; quartz [PMID 27381660]; quercetin [PMID 11414687, 11506819, 21632981]; raloxifene hydrochloride [PMID 16202921, 21935668]; rolipram [PMID 37020384]; rotenone [PMID 29955902, 33512557]; silicon dioxide [PMID 25895662]; solasodine [PMID 28283413]; sorafenib [PMID 32918399]; sulforaphane [PMID 26833863]; sulindac [PMID 12388792]; sunitinib [PMID 31533062]; tamibarotene [PMID 15498508]; tebuconazole [PMID 26852204]; temozolomide [PMID 31758290]; tetraphene [PMID 22579512]; thymoquinone [PMID 27060453, 27688165, 31935363]; titanium atom [PMID 14661256]; toluene 2,4-diisocyanate [PMID 12534559]; tomatidine [PMID 23566884]; triclosan [PMID 26604029]; tris(2-butoxyethyl) phosphate [PMID 29024780]; troglitazone [PMID 18155510].
TIMP1 is affected by urethane [PMID 28818685]; valproic acid [PMID 25979313, 29154799]; valsartan [PMID 12846741]; zinc protoporphyrin [PMID 21163135]; zoledronic acid [PMID 28871336].